MNXR102419: Phosphatidylcholine transporter

Reaction: H(+) (MNXM1) [side 1] + ADP (MNXM40333) [side 1] + phosphatidylcholine(1+) (MNXM726687) [side 2] + phosphate (MNXM9) [side 1] = ATP (MNXM3) [side 1] + phosphatidylcholine(1+) (MNXM726687) [side 1] + H2O (WATER) [side 1]
Mass and charge balanced. Transport between compartments.

The same reaction in each source database:
- BiGG PCt (Phosphatidylcholine transporter): ADP C10H12N5O10P2 [cytosol] + H+ [cytosol] + Phosphate [cytosol] + Phosphatidylcholine (homo sapiens) [extracellular] = ATP C10H12N5O13P3 [cytosol] + H2O H2O [cytosol] + Phosphatidylcholine (homo sapiens) [cytosol]
